UTP7 (SGD:S000000884)
Organism: Saccharomyces cerevisiae S288C
Type: Gene Ontology causal activity model

Annotated activities:
- UTP7 acts in maturation of SSU-rRNA from tricistronic rRNA transcript (SSU-rRNA, 5.8S rRNA, LSU-rRNA) [PMID 12068309]
- UTP7 has no recorded molecular function [GO_REF:0000015]
- UTP7 acts in endonucleolytic cleavage in 5'-ETS of tricistronic rRNA transcript (SSU-rRNA, 5.8S rRNA, LSU-rRNA) [PMID 15590835]
- UTP7 acts in endonucleolytic cleavage in ITS1 to separate SSU-rRNA from 5.8S rRNA and LSU-rRNA from tricistronic rRNA transcript (SSU-rRNA, 5.8S rRNA, LSU-rRNA) [PMID 15489292]
- UTP7 acts in endonucleolytic cleavage to generate mature 5'-end of SSU-rRNA from (SSU-rRNA, 5.8S rRNA, LSU-rRNA) [PMID 15489292]
Other statements:
- UTP7 (located in nucleolus) [PMID 12150911]
- UTP7 (part of 90S preribosome) [PMID 12150911]
- UTP7 (part of small-subunit processome) [PMID 12068309]
- endonucleolytic cleavage in 5'-ETS of tricistronic rRNA transcript (SSU-rRNA, 5.8S rRNA, LSU-rRNA)
- endonucleolytic cleavage in ITS1 to separate SSU-rRNA from 5.8S rRNA and LSU-rRNA from tricistronic rRNA transcript (SSU-rRNA, 5.8S rRNA, LSU-rRNA)
- endonucleolytic cleavage to generate mature 5'-end of SSU-rRNA from (SSU-rRNA, 5.8S rRNA, LSU-rRNA)